EC 1.14.11.4: procollagen-lysine 5-dioxygenase (BRENDA) (part 2 of 5)
Reaction: L-lysine-[procollagen] + 2-oxoglutarate + O2 = (2S,5R)- 5-hydroxy-L-lysine-[procollagen] + succinate + CO2

Substrates and products:
- LH2 hydroxylates the N telopeptide of the full-length procollagen alpha type I chain when coexpressed with this isoenzyme; Homo sapiens [Takaluoma 2007a]
- LH3 differs from the other lysyl hydroxylase isoforms in that it possesses, in addition to lysyl hydroxylase activity, hydroxylysyl galactosyltransferase and galactosylhydroxylysyl glucosyltransferase activities, thus LH3 is able to catalyze the formation of glucosylgalactosylhydroxylysine residues; Homo sapiens [Risteli 2009]
- an enzyme activity assay for detection of succinate is evaluated: the succinate-Glo assay, employing a luciferase-based luminescence system, is superior from the standpoint of stability and signal-to-noise ratio. Luciferase activity is detected over a wide range of concentrations of LH2, and the luminescence signal was proportional to the concentration of LH2. Method development and evaluation, overview; Homo sapiens [Guo 2017]
- in absence of substrate JMJD6 catalyses turnover of 2-oxoglutarate to succinate; Homo sapiens [Mantri 2012]
- isozyme LH2a possesses telopeptide lysyl hydroxylase activity; Rattus norvegicus [Mercer 2003]
- isozymes show no strict substrate specificity concerning the synthetic peptide substrates, but preferences for sequences, analysis of the different isozymes' binding affinities for the peptides whose net charges are very important, partly the peptides bind to the active site, overview; Homo sapiens [Risteli 2004]
- the enzyme is also able to glycosylate hydroxylysyl residues and is functionally similar to the isozyme LH3 of vertebrates; Caenorhabditis elegans [Risteli 2004]
- the enzyme sequentially hydroxylates and glucosylates collagensubstrates in vitro; Acanthamoeba polyphaga Mimivirus, Acanthamoeba polyphaga Mimivirus L230 [Luther 2011]
- (GDK)4 + 2-oxoglutarate + O2 -> ? (peptide acceptor substrate); Acanthamoeba polyphaga Mimivirus, Acanthamoeba polyphaga Mimivirus L230 [Luther 2011]
- (IKG)3 + 2-oxoglutarate + O2 -> ?; Homo sapiens [Hyry 2009]
- (Ile-Lys-Gly)3 + 2-oxoglutarate + O2 -> (Ile-5-hydroxylyseine-Gly)3 + succinate + CO2; Homo sapiens [Passoja 1998, Rautavuoma 2002]
- (Ile-Lys-Gly)3 + 2-oxoglutarate + O2 -> ?; Homo sapiens [Takaluoma 2007a]
- (Pro-Pro-Gly)4-Ala-Arg-Gly-Met-Lys-Gly-His-Arg-Gly-(Pro-Pro-Gly)4 + 2-oxoglutarate + O2 -> (Pro-Pro-Gly)4-Ala-Arg-Gly-Met-5-hydroxylysine-Gly-His-Arg-Gly-(Pro-Pro-Gly)4 + succinate + CO2; Gallus gallus [Kivirikko 1972a]
- 2-oxoglutarate + O2 + ascorbate -> succinate + CO2 + dehydroascorbate + H2O; Gallus gallus, Homo sapiens, Rattus norvegicus [Kivirikko 1972b, Passoja 1998, Rautavuoma 2002, Armstrong 1995]
- 2-oxoglutarate + O2 + ascorbate -> succinate + CO2 + dehydroascorbate + H2O (uncoupled decarboxylation in absence of peptide substrate); Gallus gallus [Puistola 1980a]
- [procollagen] L-lysine + 2-oxoglutarate + O2 <=> [procollagen]-(2S,5R)-5-hydroxy-L-lysine + succinate + CO2; Gallus gallus, Homo sapiens, Rattus norvegicus [Kivirikko 1982, Puistola 1980a, Armstrong 1995]
- [procollagen]-L-lysine + 2-oxoglutarate + O2 <=> [procollagen]-(2S,5R)-5-hydroxy-L-lysine + succinate + CO2; Gallus gallus [Turpeenniemi-Hujanen 1980]
- Ala-Arg-Gly-Ile-Lys-Gly-Ile-Arg-Gly-Phe-Ser-Gly + 2-oxoglutarate + O2 -> Ala-Arg-Gly-Ile-5-hydroxylysine-Gly-Ile-Arg-Gly-Phe-Ser-Gly + succinate + CO2; Gallus gallus, Homo sapiens [Kivirikko 1972a, Passoja 1998]
- Ala-Arg-Gly-Met-Lys-Gly-His-Arg-Gly-(Pro-Pro-Gly)4 + 2-oxoglutarate + O2 -> Ala-Arg-Gly-Met-5-hydroxylysine-Gly-His-Arg-Gly-(Pro-Pro-Gly)4 + succinate + CO2; Gallus gallus [Kivirikko 1972a]
- collagen + 2-oxoglutarate + O2 -> 5-hydroxylysyl-collagen + succinate + CO2; Homo sapiens, Mus musculus, Danio rerio [Wu 2006, Pornprasertsuk 2005, Ruotsalainen 2006, Salo 2006a, Schneider 2007, Takaluoma 2007a]
- collagen + 2-oxoglutarate + O2 enzyme required during collagen biosynthesis; products: 5-hydroxylysyl-collagen + succinate + CO2; Homo sapiens [Valtavaara 1997]
- collagen + 2-oxoglutarate + O2 influence the integrity and stability of collagen; products: 5-hydroxylysyl-collagen + succinate + CO2; Homo sapiens [Valtavaara 1997]
- KGIKGIKG + 2-oxoglutarate + O2 -> ? (a synthetic peptide substrate); Canis lupus familiaris, Homo sapiens, Canis lupus familiaris Madin-Darby [Wang 2012]
- L-lysine containing nonapeptides + 2-oxoglutarate + O2 -> 5-hydroxy-L-lysine containing nonapeptides + succinate + CO2 (diverse nonapeptides, synthetic substrates); Homo sapiens [Risteli 2004]
- L-lysine-[procollagen] + 2-oxoglutarate + O2 -> (2S,5R)-5-hydroxy-L-lysine-[procollagen] + succinate + CO2; Drosophila melanogaster, Homo sapiens [Bunt 2011, Gilkes 2013]
- L-lysine-[procollagen] + 2-oxoglutarate + O2 -> (2S,5R)-5-hydroxy-L-lysine-[procollagen] + succinate + CO2 (the hydroxylysyl residues are located in Y positions of X-Y-Gly repeats of collagenous sequences); Homo sapiens [Heikkinen 2011]
- L-lysine-[U2AF65] + 2-oxoglutarate + O2 -> 5-hydroxy-L-lysine-[U2AF65] + succinate + CO2 (U2AF65 is the splicing factor U2 small nuclear ribonucleoprotein auxiliary factor 65-kilodalton subunit); Homo sapiens [Webby 2009]
- luc7like2(267-278) + 2-oxoglutarate -> ? + succinate + CO2 (substrate is a Luc7like2 protein fragment); Homo sapiens [Mantri 2010]
- mannan-binding lectin-A-L-lysine + 2-oxoglutarate + O2 -> mannan-binding lectin-A-5-hydroxy-L-lysine + succinate + CO2 (purified recombinant C-terminally FLAG-tagged MBL-A from Rattus norvegicus); Mus musculus, Mus musculus C57BL/6 [Risteli 2014]
- peptide (IKG)3 + 2-oxoglutarate + O2 -> ?; Homo sapiens [Guo 2017]
- peptidyl-L-lysine + 2-oxoglutarate + O2 -> peptidyl-5-hydroxy-L-lysine + succinate + CO2; Gallus gallus, Homo sapiens [Puistola 1982, Puistola 1980a]
- peptidyl-L-lysine + 2-oxoglutarate + O2 -> peptidyl-5-hydroxy-L-lysine + succinate + CO2 (helical regions of collagen); Gallus gallus [Royce 1985]
- peptidyl-L-lysine + 2-oxoglutarate + O2 -> peptidyl-5-hydroxy-L-lysine + succinate + CO2 (in e.g. lysinevasopressin, lysine-rich histone); Gallus gallus [Kivirikko 1980]
- peptidyl-L-lysine + 2-oxoglutarate + O2 -> peptidyl-5-hydroxy-L-lysine + succinate + CO2 (minimum sequence required: Xaa-Lys-Gly); Gallus gallus, Homo sapiens [Kivirikko 1980, Kivirikko 1982]
- peptidyl-L-lysine + 2-oxoglutarate + O2 -> peptidyl-5-hydroxy-L-lysine + succinate + CO2 (product: hydroxy-L-lysine); Gallus gallus, Caenorhabditis elegans, Rattus norvegicus, Homo sapiens [Popenoe 1972, Wang 2002, Samimi 2001, Armstrong 1995]
- peptidyl-L-lysine + 2-oxoglutarate + O2 -> peptidyl-5-hydroxy-L-lysine + succinate + CO2 (protocollagen); Gallus gallus [Hausmann E. 1967]
- peptidyl-L-lysine + 2-oxoglutarate + O2 -> peptidyl-5-hydroxy-L-lysine + succinate + CO2 (protocollagen; product: hydroxy-L-lysine); Gallus gallus, Sus scrofa [Turpeenniemi-Hujanen 1980, Miller 1979, Kivirikko 1972b]
- peptidyl-L-lysine + 2-oxoglutarate + O2 -> peptidyl-5-hydroxy-L-lysine + succinate + CO2 (synthetic peptides); Homo sapiens [Rautavuoma 2002]
- peptidyl-L-lysine + 2-oxoglutarate + O2 -> peptidyl-5-hydroxy-L-lysine + succinate + CO2 (synthetic peptides; product: hydroxy-L-lysine); Gallus gallus, Homo sapiens [Kivirikko 1972a, Kivirikko 1972b, Passoja 1998]
- peptidyl-L-lysine + 2-oxoglutarate + O2 synthetic peptides; products: peptidyl-5-hydroxy-L-lysine + succinate + CO2 hydroxy-L-lysine; Homo sapiens [Valtavaara 1997]
- procollagen L-lysine + 2-oxoglutarate + O2 -> procollagen 5-hydroxy-L-lysine + succinate + CO2; Rattus norvegicus, Homo sapiens, Mus musculus [Mercer 2003, Suokas 2003, van der Slot 2003, Pornprasertsuk 2004, Walker 2005b, Salo 2006a]
- procollagen L-lysine + 2-oxoglutarate + O2 some hydroxylated L-lysine residues are precursors for the cross-link formation essential for the tensile strength of collagen, the 2 splicing variants exhibit different specificity for hydroxylation of either telopeptide or helical collagen domain lysine residues, so that their relative expression level determines the type of cross-links formed and affecting collagen strength; products: procollagen 5-hydroxy-L-lysine + succinate + CO2; Homo sapiens [Walker 2005b]
- the long splicing variant of isozyme LH2 is the major ubiquitously-expressed form that is spliced into the short form, which is expressed together with the long form only in some tissues, e.g. kidney, spleen, liver, and placenta, alternative splicing can be regulated by both cell density and cycloheximide, regulation of LH2long transcript and of expression of both splicing variants in kidney via cycloheximide that suppress a factor taht inhibits exclusion of exon 13A thereby promoting expression of LH2short, and vice versa also via cycloheximide in fibroblasts, overview, perturbation of LH2 regulation can influence the stability of the extracellular matrix and contribute to connective tissue disorders; products: (not stated); Homo sapiens [Walker 2005b]
- type I procollagen + 2-oxoglutarate + O2 -> ?; Homo sapiens [Takaluoma 2007a]
- type IV procollagen + 2-oxoglutarate + O2 -> ?; Homo sapiens [Takaluoma 2007a]
- U2AF65 + 2-oxoglutarate + O2 -> ?; Homo sapiens [Mantri 2012]

Cofactors:
- ascorbate; Gallus gallus, Homo sapiens, Mus musculus [Kivirikko 1980, Kivirikko 1982, Pornprasertsuk 2005]
- ascorbate (required); Gallus gallus, Homo sapiens [Puistola 1982, Puistola 1980a, Kivirikko 1972b, Hausmann E. 1967]
- ascorbate required; Homo sapiens [Valtavaara 1997]

Metals and ions:
- Fe2+; Gallus gallus, Homo sapiens, Mus musculus [Kivirikko 1980, Kivirikko 1982, Murray 1977, Pornprasertsuk 2005]
- Fe2+ (a peptide fold in the iron-binding site, within the 40 amino acid residues at the C-terminus, is responsible for KDEL-receptor-independent localization in the endoplasmic reticulum); Homo sapiens [Suokas 2003]
- Fe2+ (activates); Homo sapiens [Hyry 2009]
- Fe2+ (dependent on); Homo sapiens [Webby 2009, Mantri 2012, Guo 2017]
- Fe2+ (dependent on, binding site structure, overview); Homo sapiens [Mantri 2010]
- Fe2+ (required); Acanthamoeba polyphaga Mimivirus [Luther 2011]
- Fe2+ (required, Km: 0.001-0.005 mM); Gallus gallus, Homo sapiens [Puistola 1982, Puistola 1980a, Turpeenniemi-Hujanen 1980, Kivirikko 1972b, Hausmann E. 1967, Rautavuoma 2002]
- Fe2+ required, Km: 0.001-0.005 mM; Homo sapiens [Valtavaara 1997]
- NaCl (reduces the activity of the isozymes LH1, LH2a, LH2b, and LH3 with most of the synthetic nonpeptide substrates tested, in some cases the isozyme is activated or completely inhibited, overview); Homo sapiens [Risteli 2004]
- Ni2+ (can substitute for Fe2+); Homo sapiens [Mantri 2010]

Activators (+):
- no stimulating effect of LH1 by DELTA9-tetrahydrocannabinol (THC), but THC potentiates the CBD stimulated work-to-failure at 6 weeks postfracture followed by attenuation of the CBD effect at 8 weeks; Rattus norvegicus [Kogan 2015]
- 2-amino-4-hydroxy-6,7-dimethyltetrahydropteridine (can replace ascorbate); Gallus gallus [Puistola 1980a]
- 2-mercaptoethanol (can replace ascorbate); Gallus gallus [Puistola 1980a]
- ascorbate (required for activity); Homo sapiens [Guo 2017]
- ascorbic acid; Homo sapiens [Mantri 2010]
- ascorbic acid (activates); Homo sapiens [Hyry 2009]
- bovine serum albumin; Gallus gallus [Ryhänen 1976, Kivirikko 1972b]
- bovine serum albumin (activation); Sus scrofa, Gallus gallus [Miller 1979, Popenoe 1972]
- cannabidiol (CBD, a major non-psychotropic cannabis constituent, stimulates lysyl hydroxylase 1 activity in osteoblasts, cannabidiol enhances the biomechanical properties of healing rat mid-femoral fractures); Rattus norvegicus [Kogan 2015]
- catalase; Gallus gallus [Kivirikko 1972b]
- catalase (activation); Sus scrofa [Miller 1979]
- DELTA9-tetrahydrocannabinol (THC, the psychotropic cannabis constituent, stimulates lysyl hydroxylase 2 activity in osteoblasts); Rattus norvegicus [Kogan 2015]
- dithiothreitol; Sus scrofa, Gallus gallus [Miller 1979, Kivirikko 1972b]
- dithiothreitol (can replace ascorbate); Gallus gallus [Puistola 1980a]
- dithiothreitol (no indication); Gallus gallus [Popenoe 1972]
- DTT; Homo sapiens [Mantri 2010]
- FKBP65 (FKBP65 interacts with LH2 through its peptidyl prolyl isomerase (PPIase) domains, FKBP65 forms a complex with LH2. Reconstitution with wild-type FKBP65 increases the enzyme activity by 7fold); Mus musculus [Chen 2017]
- L-cysteine (can replace ascorbate); Gallus gallus [Puistola 1980a]
- lysolecithin (activation); Gallus gallus [Ryhänen 1976]
- Triton X-100 (activation); Gallus gallus [Ryhänen 1976]

Inhibitors (-):
- the endoplasmic reticulum complex including SC65 and prolyl 3-hydroxylase 3affects the activity of lysyl-hydroxylase 1 potentially through interactions with the enzyme and/or cyclophilin B. Loss of Sc65 in the mouse results in instability of this complex, altered collagen lysine hydroxylation and cross-linking leading to connective tissue defects that include low bone mass and skin fragility, while it has no effect on prolyl 3-hydroxylation. CRTAP, a non-enzymic member of the Leprecan family of proteins which includes Synaptonemal Complex 65 (SC65) and the prolyl 3-hydroxylases (P3H1, P3H2 and P3H3), is an essential third subunit of a complex with prolyl 3-hydroxylase 1 (aka LEPRECAN) and cyclophilin B (CYPB) in the endoplasmic reticulum, forming the so-called collagen prolyl 3-hydroxylation complex; Mus musculus [Heard 2016]
- 2-oxoglutarate (competitive substrate inhibition); Homo sapiens [Guo 2017]
- Adrenochrome (slight); Gallus gallus [Murray 1977]
- Ca2+; Gallus gallus [Ryhänen 1976]
- catechol; Gallus gallus [Murray 1977]
- Cd2+; Gallus gallus [Ryhänen 1976]
- CO2; Gallus gallus [Puistola 1980b, Ryhänen 1976]
- Cu2+; Gallus gallus [Ryhänen 1976]
- dehydroascorbate; Gallus gallus [Puistola 1980b]
- dipyridyl (a non-specific hydroxylase inhibitor; a non-specific hydroxylase inhibitor; a non-specific hydroxylase inhibitor); Mus musculus [Zhang 2015]
- DL-Serine 2-[(2,3,4-trihydroxyphenyl)methyl]hydrazide (most potent); Gallus gallus [Murray 1977]
- dopamine; Gallus gallus [Murray 1977]
- ephedrine (slight); Gallus gallus [Murray 1977]
- epinephrine; Gallus gallus [Puistola 1980b, Murray 1977]
- homogentisic acid; Gallus gallus [Puistola 1980b]
- Hydroxylysine-rich peptides; Gallus gallus [Puistola 1980b]
- iodoacetamide; Sus scrofa [Miller 1979]
- L-alpha-hydroxyglutarate (the enzyme activity is inhibited by L-alpha-hydroxyglutarate but not its enantiomer D-alpha-hydroxyglutarate); Homo sapiens [Guo 2017]
- malaoxon (mechanism of inhibition); Rattus norvegicus [Samimi 2001]
- malathion (mechanism of inhibition); Rattus norvegicus [Samimi 2001]
- minoxidil (0.4 mM inhibits LH1 completely, 1 mM inhibits LH2b and LH3 incompletely); Homo sapiens [Zuurmond 2005]
- minoxidil (specific inhibition of lysyl hydroxylases; specific inhibition of lysyl hydroxylases; specific inhibition of lysyl hydroxylases); Mus musculus [Zhang 2015]
- N-ethylmaleimide; Sus scrofa [Miller 1979]
- NaCl (reduces the activity of the isozymes LH1, LH2a, LH2b, and LH3 with most of the synthetic nonpeptide substrates tested, in some cases the isozyme is activated or completely inhibited, overview); Homo sapiens [Risteli 2004]
- nitroblue tetrazolium; Gallus gallus [Puistola 1980b]
- norepinephrine; Gallus gallus [Murray 1977]
- p-chloromercuribenzoate; Sus scrofa [Miller 1979]
- p-mercuribenzoate; Gallus gallus [Kivirikko 1972b]
- phenylalanine (slight); Gallus gallus [Murray 1977]
- Phenylephedrine (slight); Gallus gallus [Murray 1977]
- Pyridine 2,4-dicarboxylate; Gallus gallus [Majamaa 1985]
- Pyridine 2,5-dicarboxylate; Gallus gallus [Majamaa 1985]
- pyridine 2-carboxylate; Gallus gallus [Majamaa 1985]
- pyrogallol (most potent); Gallus gallus [Murray 1977]
- SC65 (directly interacts with lysyl-hydroxylase 1, LH1); Mus musculus [Heard 2016]
- succinate; Gallus gallus [Puistola 1980b]
- tyrosine (slight); Gallus gallus [Murray 1977]
- Zn2+; Gallus gallus [Puistola 1980b, Ryhänen 1976]

Ki:
- 0.015 mM for catechol; Gallus gallus [Murray 1977]
- 0.047 mM for malaoxon; Rattus norvegicus [Samimi 2001]
- 0.059 mM for malathion; Rattus norvegicus [Samimi 2001]

KM:
- Km of recombinant isozymes LH1, LH2a, LH2b, and LH3 for diverse synthetic nonpeptide substrates, overview; Homo sapiens [Risteli 2004]
- comparison of Km of 2-oxoglutarate, ascorbate, Fe2+ and type I, type II and type IV protocollagen as substrate with type I, type II and type IV enzyme; Gallus gallus, Homo sapiens [Puistola 1982]
- steady-state kinetics of LH2; Homo sapiens [Guo 2017]
- 0.011 mM for 2-oxoglutarate (pH 7.4, 37°C, recombinant wild-type enzyme); Homo sapiens [Guo 2017]
- 0.025 mM for 2-oxoglutarate (wild-type enzyme); Homo sapiens [Hyry 2009]
- 0.04 mM for type IV procollagen (isozyme LH2, at 37°C); Homo sapiens [Takaluoma 2007a]
- 0.04-0.05 mM for O2; Gallus gallus [Puistola 1980a]
- 0.05 mM for 2-oxoglutarate; Gallus gallus [Puistola 1980a]
- 0.05 mM for ascorbate; Gallus gallus [Kivirikko 1972b]
- 0.05 mM for type IV procollagen (isozyme LH3, at 37°C); Homo sapiens [Takaluoma 2007a]
- 0.08 mM for type I procollagen (isozyme LH3, at 37°C); Homo sapiens [Takaluoma 2007a]
- 0.09-0.12 mM for 2-oxoglutarate; Gallus gallus [Puistola 1980a]
- 0.1 mM for 2-oxoglutarate (lysyl hydroxylase 3); Homo sapiens [Rautavuoma 2002]
- 0.1 mM for 2-oxoglutarate (lysyl hydroxylases 1 and 3); Homo sapiens [Passoja 1998]
- 0.1 mM for Procollagen L-lysine; Rattus norvegicus [Armstrong 1995]
- 0.1 mM for type I procollagen (isozyme LH2, at 37°C); Homo sapiens [Takaluoma 2007a]
- 0.106 mM for 2-oxoglutarate; Rattus norvegicus [Armstrong 1995]
- 0.12 mM for 2-oxoglutarate (lysyl hydroxylase 1); Homo sapiens [Rautavuoma 2002]
- 0.122 mM for ascorbate; Rattus norvegicus [Armstrong 1995]
- 0.169 mM for peptide (IKG)3 (pH 7.4, 37°C, recombinant wild-type enzyme); Homo sapiens [Guo 2017]
- 0.19-0.22 mM for ascorbate; Gallus gallus [Puistola 1980a]
- 0.2 mM for (Pro-Pro-Gly)4-Ala-Arg-Gly-Met-Lys-Gly-His-Arg-Gly-(Pro-Pro-Gly)4; Gallus gallus [Kivirikko 1972a]
- 0.2 mM for Ala-Arg-Gly-Met-Lys-Gly-His-Arg-Gly-(Pro-Pro-Gly)4; Gallus gallus [Kivirikko 1972a]
- 0.23 mM for type I procollagen (isozyme LH1, at 37°C); Homo sapiens [Takaluoma 2007a]
- 0.25 mM for 2-oxoglutarate (mutant T604I); Homo sapiens [Hyry 2009]
- 0.3 mM for ascorbate (lysyl hydroxylase 3); Homo sapiens [Passoja 1998]
- 0.3 mM for type IV procollagen (isozyme LH1, at 37°C); Homo sapiens [Takaluoma 2007a]
- 0.31 mM for (Ile-Lys-Gly)3 (isozyme LH2, at 37°C); Homo sapiens [Takaluoma 2007a]
- 0.34 mM for (Ile-Lys-Gly)3 (isozyme LH3, at 37°C); Homo sapiens [Takaluoma 2007a]
- 0.35 mM for ascorbate (lysyl hydroxylase 1); Homo sapiens [Passoja 1998]
- 0.35 mM for ascorbate (lysyl hydroxylases 1 and 3); Homo sapiens [Rautavuoma 2002]
- 0.4 mM for (IKG)3 (wild-type enzyme and mutant T604I); Homo sapiens [Hyry 2009]
- 0.4 mM for (Ile-Lys-Gly)3 (lysyl hydroxylase 1); Homo sapiens [Rautavuoma 2002]
- 0.4 mM for Ala-Arg-Gly-Ile-Lys-Gly-Ile-Arg-Gly-Phe-Ser-Gly; Gallus gallus [Kivirikko 1972a]
- 0.4-0.5 mM for Procollagen L-lysine; Gallus gallus, Homo sapiens [Kivirikko 1982, Puistola 1980a]
- 0.43 mM for (L-Ile-L-Lys-Gly)3 (lysyl hydroxylase 3); Homo sapiens [Rautavuoma 2002]
- 0.47 mM for (Ile-Lys-Gly)3 (isozyme LH1, at 37°C); Homo sapiens [Takaluoma 2007a]
- 0.5 mM for Ala-Arg-Gly-Ile-Lys-Gly-Ile-Arg-Gly-Phe-Ser-Gly (lysyl hydroxylase 1); Homo sapiens [Passoja 1998]
- 0.6 mM for Ala-Arg-Gly-Ile-Lys-Gly-Ile-Arg-Gly-Phe-Ser-Gly (lysyl hydroxylase 3); Homo sapiens [Passoja 1998]
- 0.7 mM for (Ile-Lys-Gly)3 (lysyl hydroxylase 1); Homo sapiens [Passoja 1998]
- 0.8 mM for (Ile-Lys-Gly)3 (lysyl hydroxylase 3); Homo sapiens [Passoja 1998]
- 5 mM for (IKG)3 (above, mutant G597V); Homo sapiens [Hyry 2009]
- 5 mM for (IKG)3 (above, mutant R594H); Homo sapiens [Hyry 2009]

kcat:
- 0.183 s-1 for 2-oxoglutarate (pH 7.4, 37°C, recombinant wild-type enzyme); Homo sapiens [Guo 2017]
- 0.2 s-1 for peptide (IKG)3 (pH 7.4, 37°C, recombinant wild-type enzyme); Homo sapiens [Guo 2017]
- 2.6-4.2 s-1 for [procollagen]-L-lysine (in synthetic peptides); Gallus gallus [Turpeenniemi-Hujanen 1980]

References:
[Majamaa 1985] Majamaa, K.; Turpeenniemi-Hujanen, T.M.; Latipää, P.; Gunzler, V.; Hanauske-Abel, H.M.; Hassinen, I.E.; Kivirikko, K.I. Differences between collagen hydroxylases and 2-oxoglutarate dehydrogenase in their inhibition by structural analogues of 2-oxoglutarate (1985), Biochem. J., 229, 127-133.
[Kivirikko 1980] Kivirikko, K.I.; Myllylä, R. The hydroxylation of prolyl and lysyl residues (1980), Enzymol. Post- transl. Modif. Proteins (Freedman, R. B. , Hawkins, H. C. , eds. ) Academic Press, New York, 1, 53-104.
[Kivirikko 1982] Kivirikko, K.I.; Myllylä, R. Posttranslational enzymes in the biosynthesis of collagen: intracellular enzymes (1982), Methods Enzymol., 82, 245-304.
[Puistola 1982] Puistola, U. Catalytic properties of lysyl hydroxylase from cells synthesizing genetically different collagen types (1982), Biochem. J., 201, 215-219.
[Royce 1985] Royce, P.M.; Barnes, M.J. Failure of highly purified lysyl hydroxylase to hydroxylate lysyl residues in the non-helical regions of collagen (1985), Biochem. J., 230, 475-480.
[Puistola 1980a] Puistola, U.; Turpeenniemi-Hujanen, T.M.; Myllylä, R.; Kivirikko, K.I. Studies on the lysyl hydroxylase reaction. I. Initial velocity kinetics and related aspects (1980), Biochim. Biophys. Acta, 611, 40-50.
[Puistola 1980b] Puistola, U.; Turpeenniemi-Hujanen, T.M.; Myllylä, R.; Kivirikko, K.I. Studies on the lysyl hydroxylase reaction. II. Inhibition kinetics and the reaction mechanism (1980), Biochim. Biophys. Acta, 611, 51-60.
[Turpeenniemi-Hujanen 1980] Turpeenniemi-Hujanen, T.M.; Puistola, U.; Kivirikko, K.I. Isolation of lysyl hydroxylase, an enzyme of collagen synthesis, from chick embryos as a homogeneous protein (1980), Biochem. J., 189, 247-253.
[Miller 1979] Miller, R.L.; Varner, H.H. Purification and enzymatic properties of lysyl hydroxylase from fetal procine skin (1979), Biochemistry, 18, 5928-5932.
[Murray 1977] Murray, J.C.; Cassell, R.H.; Pinnell, S.R. Inhibition of lysyl hydroxylase by catechol analogs (1977), Biochim. Biophys. Acta, 481, 63-70.
[Ryhänen 1976] Ryhänen, L. Lysyl hydroxylase. Further purification and characterization of the enzyme from chick embryos and chick embryo cartilage (1976), Biochim. Biophys. Acta, 438, 71-89.
[Kivirikko 1972a] Kivirikko, K.I.; Shudo, K.; Sakakibara, S.; Prockop, D.J. Studies on protocollagen lysine hydroxylase. Hydroxylation of synthetic peptides and the stoichiometric decarboxylation of alpha-ketoglutarate (1972), Biochemistry, 11, 122-129.
[Popenoe 1972] Popenoe, E.A.; Aronson, R.B. Partial purification and properties of collagen lysine hydroxylase from chick embryos (1972), Biochim. Biophys. Acta, 258, 380-386.
[Kivirikko 1972b] Kivirikko, K.I.; Prockop, D.J. Partial purification and characterization of protocollagen lysine hydroxylase from chick embryos (1972), Biochim. Biophys. Acta, 258, 366-379.
[Hausmann E. 1967] Hausmann E. Cofactor requirements for the enzymatic hydroxylation of lysine in a polypeptide precursor of collagen (1967), Biochim. Biophys. Acta, 133, 591-593.
[Valtavaara 1997] Valtavaara, M.; Papponen, H.; Pirttilae, A.M.; Hiltunen, K.; Helander, H.; Myllylae, R. Cloning and characterization of a novel human lysyl hydroxylase isoform highly expressed in pancreas and muscle (1997), J. Biol. Chem., 272, 6831-6834.
[Passoja 1998] Passoja, K.; Rautavuoma, K.; Ala-Kokko, L.; Kosonen, T.; Kivirikko, K.I. Cloning and characterization of a third human lysyl hydroxylase isoform (1998), Proc. Natl. Acad. Sci. USA, 95, 10482-10486.
[Rautavuoma 2002] Rautavuoma, K.; Takaluoma, K.; Passoja, K.; Pirskanen, A.; Kvist, A.P.; Kivirikko, K.I.; Myllyharju, J. Characterization of three fragments that constitute the monomers of the human lysyl hydroxylase isoenzymes 1-3: The 30-kDa N-terminal fragment is not required for lysyl hydroxylase activity (2002), J. Biol. Chem., 277, 23084-23091.
[Wang 2002] Wang, C.; Risteli, M.; Heikkinen, J.; Hussa, A.K.; Uitto, L.; Myllyla, R. Identification of amino acids important for the catalytic activity of the collagen glucosyltransferase associated with the multifunctional lysyl hydroxylase 3 (LH3) (2002), J. Biol. Chem., 277, 18568-18573.
[Samimi 2001] Samimi, A.; Last, J.A. Mechanism of inhibition of lysyl hydroxylase activity by the organophosphates malathion and malaoxon (2001), Toxicol. Appl. Pharmacol., 176, 181-186.
[Armstrong 1995] Armstrong, L.C.; Last, J.A. Rat lysyl hydroxylase: molecular cloning, mRNA distribution and expression in a baculovirus system (1995), Biochim. Biophys. Acta, 1264, 93-102.
[Mercer 2003] Mercer, D.K.; Nicol, P.F.; Kimbembe, C.; Robins, S.P. Identification, expression, and tissue distribution of the three rat lysyl hydroxylase isoforms (2003), Biochem. Biophys. Res. Commun., 307, 803-809.
[Suokas 2003] Suokas, M.; Lampela, O.; Juffer, A.H.; Myllyla, R.; Kellokumpu, S. Retrieval-independent localization of lysyl hydroxylase in the endoplasmic reticulum via a peptide fold in its iron-binding domain (2003), Biochem. J., 370, 913-920.
[van der Slot 2003] van der Slot, A.J.; Zuurmond, A.M.; Bardoel, A.F.; Wijmenga, C.; Pruijs, H.E.; Sillence, D.O.; Brinckmann, J.; Abraham, D.J.; Black, C.M.; Verzijl, N.; DeGroot, J.; Hanemaaijer, R.; TeKoppele, J.M.; Huizinga, T.W.; Bank, R.A. Identification of PLOD2 as telopeptide lysyl hydroxylase, an important enzyme in fibrosis (2003), J. Biol. Chem., 278, 40967-40972.
[Risteli 2004] Risteli, M.; Niemitalo, O.; Lankinen, H.; Juffer, A.H.; Myllyla, R. Characterization of collagenous peptides bound to lysyl hydroxylase isoforms (2004), J. Biol. Chem., 279, 37535-37543.
[Pornprasertsuk 2004] Pornprasertsuk, S.; Duarte, W.R.; Mochida, Y.; Yamauchi, M. Lysyl hydroxylase-2b directs collagen cross-linking pathways in MC3T3-E1 cells (2004), J. Bone Miner. Res., 19, 1349-1355.
[Walker 2005b] Walker, L.C.; Overstreet, M.A.; Yeowell, H.N. Tissue-specific expression and regulation of the alternatively-spliced forms of lysyl hydroxylase 2 (LH2) in human kidney cells and skin fibroblasts (2005), Matrix Biol., 23, 515-523.
[Wu 2006] Wu, J.; Reinhardt, D.P.; Batmunkh, C.; Lindenmaier, W.; Far, R.K.; Notbohm, H.; Hunzelmann, N.; Brinckmann, J. Functional diversity of lysyl hydroxylase 2 in collagen synthesis of human dermal fibroblasts (2006), Exp. Cell Res., 312, 3485-3494.
[Pornprasertsuk 2005] Pornprasertsuk, S.; Duarte, W.R.; Mochida, Y.; Yamauchi, M. Overexpression of lysyl hydroxylase-2b leads to defective collagen fibrillogenesis and matrix mineralization (2005), J. Bone Miner. Res., 20, 81-87.
[Ruotsalainen 2006] Ruotsalainen, H.; Sipilae, L.; Vapola, M.; Sormunen, R.; Salo, A.M.; Uitto, L.; Mercer, D.K.; Robins, S.P.; Risteli, M.; Aszodi, A.; Faessler, R.; Myllylae, R. Glycosylation catalyzed by lysyl hydroxylase 3 is essential for basement membranes (2006), J. Cell Sci., 119, 625-635.
[Salo 2006a] Salo, A.M.; Wang, C.; Sipilae, L.; Sormunen, R.; Vapola, M.; Kervinen, P.; Ruotsalainen, H.; Heikkinen, J.; Myllylae, R. Lysyl hydroxylase 3 (LH3) modifies proteins in the extracellular space, a novel mechanism for matrix remodeling (2006), J. Cell. Physiol., 207, 644-653.
[Zuurmond 2005] Zuurmond, A.M.; van der Slot-Verhoeven, A.J.; van Dura, E.A.; De Groot, J.; Bank, R.A. Minoxidil exerts different inhibitory effects on gene expression of lysyl hydroxylase 1, 2, and 3: implications for collagen cross-linking and treatment of fibrosis (2005), Matrix Biol., 24, 261-270.
[Schneider 2007] Schneider, V.A.; Granato, M. Genomic structure and embryonic expression of zebrafish lysyl hydroxylase 1 and lysyl hydroxylase 2 (2007), Matrix Biol., 26, 12-19.
[Takaluoma 2007a] Takaluoma, K.; Lantto, J.; Myllyharju, J. Lysyl hydroxylase 2 is a specific telopeptide hydroxylase, while all three isoenzymes hydroxylate collagenous sequences (2007), Matrix Biol., 26, 396-403.
[Risteli 2009] Risteli, M.; Ruotsalainen, H.; Salo, A.M.; Sormunen, R.; Sipilae, L.; Baker, N.L.; Lamande, S.R.; Vimpari-Kauppinen, L.; Myllylae, R. Reduction of lysyl hydroxylase 3 causes deleterious changes in the deposition and organization of extracellular matrix (2009), J. Biol. Chem., 284, 28204-28211.
[Hyry 2009] Hyry, M.; Lantto, J.; Myllyharju, J. Missense mutations that cause Bruck syndrome affect enzymatic activity, folding, and oligomerization of lysyl hydroxylase 2 (2009), J. Biol. Chem., 284, 30917-30924.
[Webby 2009] Webby, C.J.; Wolf, A.; Gromak, N.; Dreger, M.; Kramer, H.; Kessler, B.; Nielsen, M.L.; Schmitz, C.; Butler, D.S.; Yates, J.R.; Delahunty, C.M.; Hahn, P.; Lengeling, A.; Mann, M.; Proudfoot, N.J.; Schofield, C.J.; Boettger, A. Jmjd6 catalyses lysyl-hydroxylation of U2AF65, a protein associated with RNA splicing (2009), Science, 325, 90-93.
[Mantri 2010] Mantri, M.; Krojer, T.; Bagg, E.A.; Webby, C.J.; Butler, D.S.; Kochan, G.; Kavanagh, K.L.; Oppermann, U.; McDonough, M.A.; Schofield, C.J. Crystal structure of the 2-oxoglutarate- and Fe(II)-dependent lysyl hydroxylase JMJD6 (2010), J. Mol. Biol., 401, 211-222.
[Wang 2012] Wang, C.; Ristiluoma, M.M.; Salo, A.M.; Eskelinen, S.; Myllylae, R. Lysyl hydroxylase 3 is secreted from cells by two pathways (2012), J. Cell. Physiol., 227, 668-675.
[Bunt 2011] Bunt, S.; Denholm, B.; Skaer, H. Characterisation of the Drosophila procollagen lysyl hydroxylase, dPlod (2011), Gene Expr. Patterns, 11, 72-78.
[Luther 2011] Luther, K.B.; Huelsmeier, A.J.; Schegg, B.; Deuber, S.A.; Raoult, D.; Hennet, T. Mimivirus collagen is modified by bifunctional lysyl hydroxylase and glycosyltransferase enzyme (2011), J. Biol. Chem., 286, 43701-43709.
[Heikkinen 2011] Heikkinen, J.; Risteli, M.; Lampela, O.; Alavesa, P.; Karppinen, M.; Juffer, A.; Myllylae, R. Dimerization of human lysyl hydroxylase 3 (LH3) is mediated by the amino acids 541-547 (2011), Matrix Biol., 30, 27-33.
[Mantri 2012] Mantri, M.; Webby, C.; Loik, N.; Hamed, R.; Nielsen, M.; McDonough, M.; McCullagh, J.; Boettger, A.; Schofield, C.; Wolf, A. Self-hydroxylation of the splicing factor lysyl hydroxylase, JMJD6 (2012), MedChemComm, 3, 80-85.
[Gilkes 2013] Gilkes, D.M.; Bajpai, S.; Wong, C.C.; Chaturvedi, P.; Hubbi, M.E.; Wirtz, D.; Semenza, G.L. Procollagen lysyl hydroxylase 2 is essential for hypoxia-induced breast cancer metastasis (2013), Mol. Cancer Res., 11, 456-466.
[Guo 2017] Guo, H.F.; Cho, E.J.; Devkota, A.K.; Chen, Y.; Russell, W.; Phillips, G.N.; Yamauchi, M.; Dalby, K.N.; Kurie, J.M. A scalable lysyl hydroxylase 2 expression system and luciferase-based enzymatic activity assay (2017), Arch. Biochem. Biophys., 618, 45-51 .
[Kogan 2015] Kogan, N.M.; Melamed, E.; Wasserman, E.; Raphael, B.; Breuer, A.; Stok, K.S.; Sondergaard, R.; Escudero, A.V.; Baraghithy, S.; Attar-Namdar, M.; Friedlander-Barenboim, S.; Mathavan, N.; Isaksson, H.; Mechoulam, R.; Mueller, R.; Bajayo, A.; Gabet, Y.; Bab, I. Cannabidiol, a major non-psychotropic cannabis constituent enhances fracture healing and stimulates lysyl hydroxylase activity in osteoblasts (2015), J. Bone Miner. Res., 30, 1905-1913 .
[Zhang 2015] Zhang, L.; Li, M.M.; Corcoran, M.; Zhang, S.; Cooper, G.J. Essential roles of insulin, AMPK signaling and lysyl and prolyl hydroxylases in the biosynthesis and multimerization of adiponectin (2015), Mol. Cell. Endocrinol., 399, 164-177 .
[Heard 2016] Heard, M.E.; Besio, R.; Weis, M.; Rai, J.; Hudson, D.M.; Dimori, M.; Zimmerman, S.M.; Kamykowski, J.A.; Hogue, W.R.; Swain, F.L.; Burdine, M.S.; Mackintosh, S.G.; Tackett, A.J.; Suva, L.J.; Eyre, D.R.; Morello, R. Sc65-null mice provide evidence for a novel endoplasmic reticulum complex regulating collagen lysyl hydroxylation (2016), PLoS Genet., 12, e1006002 .
[Risteli 2014] Risteli, M.; Ruotsalainen, H.; Bergmann, U.; Venkatraman Girija, U.; Wallis, R.; Myllylae, R. Lysyl hydroxylase 3 modifies lysine residues to facilitate oligomerization of mannan-binding lectin (2014), PLoS ONE, 9, e113498 .
[Chen 2017] Chen, Y.; Terajima, M.; Banerjee, P.; Guo, H.; Liu, X.; Yu, J.; Yamauchi, M.; Kurie, J.M. FKBP65-dependent peptidyl-prolyl isomerase activity potentiates the lysyl hydroxylase 2-driven collagen cross-link switch (2017), Sci. Rep., 7, 46021 .